Reaction catalysed:
- FMNH2 + NADP(+) = FMN + NADPH + 2 H(+)
- FMNH2 + NAD(+) = FMN + NADH + 2 H(+)
Rhea reactions: FMNH2 + NAD(+) = FMN + NADH + 2 H(+) (RHEA:21620); FMNH2 + NADP(+) = FMN + NADPH + 2 H(+) (RHEA:21624)
Cofactors recorded on its proteins: FMN (1)
Pathways recorded on its proteins:
- Secondary metabolite biosynthesis; terpenoid biosynthesis (2)

Swiss-Prot proteins (6 in 6 organisms):
- Aliivibrio fischeri (Vibrio fischeri): P46072
- Arthrinium sp: atnL (A0A455LLX4)
- Bacillus subtilis (strain 168): nfrA2 (P94424)
- Nectria sp: ntnL (A0A455LN84)
- Saccharomyces cerevisiae (strain ATCC 204508 / S288c) (Baker's yeast): LOT6 (Q07923)
- Schizosaccharomyces pombe (strain 972 / ATCC 24843) (Fission yeast): SPCC4B3.06c (Q9USJ6)

This is EC 1.5.1.39, FMN reductase [NAD(P)H].
Class: Oxidoreductases (EC 1.-.-.-) > Acting on the CH-NH group of donors (EC 1.5.-.-) > With NAD(+) or NADP(+) as acceptor (EC 1.5.1.-)
Comments:
- The enzyme can utilize NADH and NADPH with similar reaction rates.
- Different from EC 1.5.1.42 and EC 1.5.1.38.
- The luminescent bacterium Vibrio harveyi possesses all three enzymes, while the bacterium Aliivibrio fischeri contains only this non-specific type.
- Also reduces riboflavin and FAD, but more slowly.
- Formerly EC 1.5.1.29 and EC 1.6.8.1.
